Dichlorodiphenyl Dichloroethylene
organism not stated, Comparative Toxicogenomics Database, MeSH D003633

Dichlorodiphenyl Dichloroethylene results in increased expression of protein:
- IL1B, IL6, PTGS2, TNF (PMID 22901987)

Dichlorodiphenyl Dichloroethylene results in increased expression of mRNA:
- CASP3, CASP8, CASP9 (PMID 19175174)

Dichlorodiphenyl Dichloroethylene affects the activity of protein:
- NR3C1 (PMID 26599974)

Interactions in context:
- [Dichlorodiphenyl Dichloroethylene co-treated with beta-hexachlorocyclohexane] results in increased expression of CASP3 mRNA (PMID 19175174)
- [Dichlorodiphenyl Dichloroethylene co-treated with beta-hexachlorocyclohexane] results in increased expression of CASP8 mRNA (PMID 19175174)
- [Dichlorodiphenyl Dichloroethylene co-treated with beta-hexachlorocyclohexane] results in increased expression of CASP9 mRNA (PMID 19175174)
